SMYD3 (SET and MYND domain containing 3)
Signalling relations curated in SPIKE. Organism: Homo sapiens.

Downstream: SMYD3 activates (+) the regulation of H3K4-met by H3K4-unmet by methylation, acting on H3K4-unmet [Wu 2010, PMID 20084102]
Downstream: SMYD3 activates (+) FLT1 by methylation [Sims 2008, PMID 18784729]
Interacts with: SLC38A3 (Y2H) [PMID 14667819]; PBX2 (IP) [PMID 14667819, 16189514]; DDOST (Y2H) [PMID 17145710, 17353931]; ZMYND19 [PMID 12208518]; HSP90AA1 (IP) [PMID 16189514]; FAR1 (Y2H) [PMID 17145710, 17353931]; MEST (Y2H) [PMID 17145710, 17353931]